Pathway figure: Cilia-dependent regulation of the Hedgehog signaling pathway
Paper: Primary Cilium in Cancer Hallmarks. Lucilla Fabbri, et al. Int J Mol Sci. 2019 Mar;20(6):1336. PMC6471594, F2
Possible Homo sapiens genes, matched automatically to the figure's text: SUFU, SMO, PTCH1, GLI2

Caption: Cilia-dependent regulation of the Hedgehog signaling pathway. Schematic representation of the Hedgehog pathway repression and activation, in the presence or absence of a ligand. In Panel “ON”, in the presence of ligand binding to PTCH1 receptor, SMO moves into the cilium, and PTCH1 is displaced outside. In the cilium, SMO inhibits SUFU, and it activates GLI transcription factors (GLIA), which, in turn, activate the expression of target genes. In contrast, in Panel “OFF”, in the absence of a ligand, PTCH1 receptor localizes at the primary cilium, and the 7-transmembrane domain protein SMO is in vesicles outside the cilium. GLI transcription factors are sequestered and suppressed by SUFU, and processed into their repressive forms (GLIR), thus repressing the expression of target genes. If the pathway is misregulated, “HYPER ON” (i.e., SMO, PTCH1 mutations, in medulloblastoma and basal cell carcinoma), the activation of the pathway throughout the cilium can induce tumorigenesis, and targeting of the cilium can turn off the pathway and reduce cell proliferation. On the other hand, if the misregulation of the pathway arises downstream (i.e., GLI2 mutations), the loss of the cilium can also boost medulloblastoma or basal cell carcinoma development, suggesting that the role of primary cilia in Hedgehog misregulation-driven cancers depends on the oncogenic alteration. GLI: GLI family zinc fingers; PTCH1: Patched-1; SMO: Smoothened; SUFU: Suppressor of Fused.
